Glycerophospholipid metabolism in Glaesserella parasuis serovar 5 (strain SH0165) (Haemophilus parasuis)

Class: Membrane lipid metabolism

Member: Glycerol-3-phosphate dehydrogenase [NAD(P)+], gene gpsA (HAPS_1513), UniProt B8F6W7, EC 1.1.1.94
  dihydroxyacetone phosphate + NADH + H(+) => sn-glycerol 3-phosphate + NAD(+) [RHEA:11092]
  dihydroxyacetone phosphate + NADPH + H(+) => sn-glycerol 3-phosphate + NADP(+) [RHEA:11096]
  Location: Cytoplasm
  Evidence for the pathway: by sequence model
